Organism: Homo sapiens
Source: UniProt family, subfamily

Members (5):
- RHAG, RHBG, RHCE, RHCG, RHD

Category: Rh